DNMT1 (Homo sapiens): relations recorded in Recon X
These relations were computed from reaction records, so a cited paper may support only one of the underlying steps.

DNMT1 controls consumption of L-adenosylselenomethionine; S-adenosyl-L-methionine [PMID 1594447]; deoxyribonucleic acid [PMID 1594447].
DNMT1 controls production of DNA 5-methylcytosine [PMID 1594447]; L-adenosylselenohomocysteine; S-adenosyl-L-homocysteine [PMID 1594447].